IERG_Mar.ode (SBML model, repository matthiaskoenig/sbmlutils)

XPP model
This model was converted from XPP ode format to SBML using sbmlutils-0.1.5a6.
% Markovian model for wild-type cardiac KERG K+ current. Written by Dr. Sheng-Nan Wu, Han-Dong Chang and Jiun-Shian Wu %Clancy CE and Rudy Y. Cellular consequences of HERG mutations in the long QT syndrome: % precursors to sudden cardiac death. Cardiovasc Res 2001;50:301-313. % Simulations (i.e., macroscopic erg current) can reproduce the result shown at Fig. 4B in this paper.
% Constants R=8.314 F=96.485 Temp=310
% Initial values ini c3=1 ini c2=0 ini c1=0 ini o=0.06 ini i=0
% Values of the model parameters par ko=5.4 par ki=140 par vhold=-40, vtest=0 par ton=50, toff=300 v=vhold+heav(t-ton)*heav(toff-t)*(vtest-vhold)
% Activation functions vk=((R*Temp)/F)*ln(ko/ki) Gk=1.35e-2*ko^0.59 a=5.55e-2* exp(0.05547153*(v-12)) b=2.357e-3* exp(-0.036588*(v)) ain=2.172 bin=1.077 aa=6.55e-2* exp(0.05547153*(v-36)) bb=2.9357e-3* exp(-0.02158*(v)) ai=0.439*exp(-0.02352*(v+25))*4.5/ko bi=0.656*exp(0.000942*(v))*(4.5/ko)^0.3 u=(ai*bb*aa)/(aa*bin)
% Gating functions dc3/dt=b*c2-a*c3 dc2/dt=bin*c1+a*c3-(ain+b)*c2 dc1/dt=ain*c2+bb*o+u*i-(bin+2*aa)*c1 do/dt=ai*i+aa*c1-(bi+bb)*o di/dt=aa*c1+bi*o-(u+ai)*i
aux ik=Gk*o*(v-vk)
% Numerical and plotting parameters for xpp @ meth=Euler, dt=.1, total=800 @ yp=ik, yhi=1.0, ylo=-0.1, xlo=0, xhi=800, bound=100 done
This file has been produced by sbmlutils.
Copyright © 2017 Matthias Koenig
Redistribution and use of any part of this model, with or without modification, are permitted provided that the following conditions are met:
Redistributions of this SBML file must retain the above copyright notice, this list of conditions and the following disclaimer.
Redistributions in a different form must reproduce the above copyright notice, this list of conditions and the following disclaimer in the documentation and/or other materials provided with the distribution.


Rules and equations
- d(c3)/dt = b * c2 - a * c3
- d(c2)/dt = bin * c1 + a * c3 - (ain + b) * c2
- d(c1)/dt = ain * c2 + bb * o + u * i - (bin + 2 * aa) * c1
- d(o)/dt = ai * i + aa * c1 - (bi + bb) * o
- d(i)/dt = aa * c1 + bi * o - (u + ai) * i
- R = 8.314
- F = 96.485
- Temp = 310
- v = vhold + heav(t - ton) * heav(toff - t) * (vtest - vhold)
- vk = R * Temp / F * ln(ko / ki)
- Gk = 0.0135 * ko^0.59
- a = 0.0555 * exp(0.0554715 * (v - 12))
- b = 0.002357 * exp((-0.036588) * v)
- ain = 2.172
- bin = 1.077
- aa = 0.0655 * exp(0.0554715 * (v - 36))
- bb = 0.0029357 * exp((-0.02158) * v)
- ai = 0.439 * exp((-0.02352) * (v + 25)) * 4.5 / ko
- bi = 0.656 * exp(0.000942 * v) * (4.5 / ko)^0.3
- u = ai * bb * aa / (aa * bin)
- ik = Gk * o * (v - vk)

Functions
- max(x, y) = {x if x > y; otherwise y}
- min(x, y) = {x if x < y; otherwise y}
- heav(x) = {0 if x < 0; 0.5 if x = 0; 1 if x > 0}

Parameters
c3 = 1; c2 = 0; c1 = 0; o = 0.06; i = 0; ko = 5.4; ki = 140; vhold = -40; vtest = 0; ton = 50; toff = 300